13,17,21-trimethyldocosa-12,16,20-trien-11-one
Rattus norvegicus, Comparative Toxicogenomics Database, MeSH C509503

Interactions in context:
- [13,17,21-trimethyldocosa-12,16,20-trien-11-one binds to and results in decreased activity of RPE65 protein] which results in decreased abundance of Retinaldehyde (PMID 16411761)
